# DCAF15
Organism: Homo sapiens
Identifier: Q66K64
Protein name: DDB1- and CUL4-associated factor 15

Regulation collected from pathway and interaction resources:
1. Binding partners, no direction known: DDB1 [BioGRID, HINT; PMID 33168788, 16949367, 31686031, 31693911, 31819272, 33961781, 35271311]

Intercellular roles and location: intracellular